# Magnesium citrate Drug Metabolism (SMP0130644)

Organism: Homo sapiens
Category: Metabolite Pathway / Metabolic

## Description
Magnesium citrate is a drug that is not metabolized by the human body as determined by current research and biotransformer analysis. Magnesium citrate passes through the liver and is then excreted from the body mainly through the kidney.

## Proteins
Solute carrier organic anion transporter family member 1B1 (SLCO1B1, Q9Y6L6)

## Compounds and other labels in the diagram
Citrate; Liver; Magnesium

## References
PMID 29126136, PMID 10358072, PMID 10601278, PMID 10644574